mitochondrial oxoglutarate dehydrogenase complex
Organism: Saccharomyces cerevisiae S288C
Source: CYC2008 curated catalogue

Subunits:
KGD1
KGD2
LPD1

Method: Co-purification
References: PMID 2072900